Organism: Bos taurus
Type: enzyme
General function: Involved in ADP binding

Reactions
Adenosine triphosphate + L-Glutamic acid + L-Cysteine => ADP + Hydrogen phosphate + Gamma-Glutamylcysteine
L-Glutamic acid + Adenosine triphosphate + L-Cysteine => Gamma-Glutamylcysteine + Adenosine diphosphate ribose + Hydrogen phosphate

Associated metabolites
ADP

Pathways
Cysteine Metabolism (SMP0087189); Glutamate Metabolism (SMP0087169); Glutathione Metabolism (SMP0087167)

Protein: Glutamate-cysteine ligase catalytic subunit (gene GCLC, UniProt Q32S38, BMDBP01217)